aurachin-B,NADH:oxygen oxidoreductase (2',3'-epoxidizing)
KEGG reaction R12053

## Equation
Aurachin B + NADH + H+ + Oxygen <=> Aurachin B epoxide + NAD+ + H2O

## Compounds
H2O (C00001, H2O)
NAD+ (C00003, C21H28N7O14P2)
NADH (C00004, C21H29N7O14P2)
Oxygen (C00007, O2)
H+ (C00080, H)
Aurachin B (C21140, C25H33NO2)
Aurachin B epoxide (C21874, C25H33NO3)

## Substrate-product pairs
Aurachin B / Aurachin B epoxide (RC03133)

## Pathways
Biosynthesis of various antibiotics (map00998)
Metabolic pathways (map01100)
Biosynthesis of secondary metabolites (map01110)

## Modules
Aurachin biosynthesis, anthranilate => aurachin A (M00848)

## Enzymes
(EC 1.14.13.-)

## Orthologs
aurachin B monooxygenase (auaJ, K22801)
